Possible Homo sapiens genes, matched automatically to the figure's text: SLC25A1

Caption: Biosynthesis of phosphatidylcholine and phosphatidylinositol. Supplementation of inositol has been related to an improved production of phosphatidylinositol, being it the precursor. At the same time, inositol supplementation has been related to an increased production of phosphatidylcholine by modulation of CTP-phosphatidylcholine-cytidylyltransferase regulation with increased activity. CTP-phosphatidylcholine-cytidylyltransferase enzyme is the rate-limiting and regulated step in the CDP-choline pathway for the synthesis of phosphatidylcholine, and it is primarily regulated by multiple post-transcriptional mechanisms that improve the function by stabilizing the enzyme and favoring the translocation at the endoplasmic reticulum (ER) membrane.
Paper: Role of inositol to improve surfactant functions and reduce IL-6 levels: A potential adjuvant strategy for SARS-CoV-2 pneumonia?. Antonio Simone Laganà, et al. Med Hypotheses. 2020 Nov;144:110262-110262. PMC7480225, F1
Pathway figure: Biosynthesis of phosphatidylcholine and phosphatidylinositol
